MNXR177928: RXN66-315.c.metaexp.NADP_NADPH

Reaction: 4alpha-methylzymosterol + H(+) + O2 + NADPH = NADP(+) + 4alpha-hydroxymethylzymosterol + H2O
Mass and charge balanced.
Compounds:
- 4alpha-methylzymosterol (MNXM1104216; chebi:1949), C28H46O, charge 0, SMILES CC(C)=CCC[C@@H](C)[C@H]1CC[C@H]2C3=C(CC[C@]12C)[C@@]1(C)CC[C@H](O)[C@@H](C)[C@@H]1CC3
- H(+) (MNXM1; mnx:PROTON), H, charge 1, SMILES [H+]
- O2 (MNXM735438; chebi:15379), O2, charge 0, SMILES O=O
- NADPH (MNXM738702; chebi:57783), C21H26N7O17P3, charge -4, SMILES NC(=O)C1=CN([C@@H]2O[C@H](COP(=O)([O-])OP(=O)([O-])OC[C@H]3O[C@@H](N4C=NC5=C4N=CN=C5N)[C@H](OP(=O)([O-])[O-])[C@@H]3O)[C@@H](O)[C@H]2O)C=CC1
- NADP(+) (MNXM5; chebi:58349), C21H25N7O17P3, charge -3, SMILES NC(=O)C1=CC=C[N+]([C@@H]2O[C@H](COP(=O)([O-])OP(=O)([O-])OC[C@H]3O[C@@H](N4C=NC5=C4N=CN=C5N)[C@H](OP(=O)([O-])[O-])[C@@H]3O)[C@@H](O)[C@H]2O)=C1
- 4alpha-hydroxymethylzymosterol (MNXM741158; chebi:146130), C28H46O2, charge 0, SMILES CC(C)=CCC[C@@H](C)[C@H]1CC[C@H]2C3=C(CC[C@]12C)[C@@]1(C)CC[C@H](O)[C@@H](CO)[C@@H]1CC3
- H2O (WATER; mnx:WATER), H2O, charge 0, SMILES [H]O[H]
EC numbers: 1.14.13.72 (Transferred entry: 1.14.18.9)

The same reaction in each source database:
- ModelSEED rxn26933 (RXN66-315.c.metaexp.NADP_NADPH): NADPH + O2 + H+ + 4-methylzymosterol = H2O + NADP + 4alpha-hydroxymethyl-5alpha-cholesta-8,24-dien-3beta-ol
- ModelSEED rxn37523 (RXN66-315.e.metaexp.NADP_NADPH): NADPH + O2 + H+ + 4-methylzymosterol = H2O + NADP + 4alpha-hydroxymethyl-5alpha-cholesta-8,24-dien-3beta-ol
- ModelSEED rxn37525 (RXN66-315.r.metaexp.NADP_NADPH): NADPH + O2 + H+ + 4-methylzymosterol = H2O + NADP + 4alpha-hydroxymethyl-5alpha-cholesta-8,24-dien-3beta-ol
